Reaction: coproporphyrin I [side 1] + H(+) [side 2] + ADP [side 2] + phosphate [side 2] = coproporphyrin I [side 2] + ATP [side 2] + H2O [side 2]
Mass and charge balanced. Transport between compartments.
Compounds:
- coproporphyrin I (MNXM167473; chebi:167478), C36H34N4O8, charge -4, SMILES CC1=C2/C=C3\N=C(/C=C4\N/C(=C\C5=N/C(=C\C(=C1CCC(=O)[O-])N2)C(C)=C5CCC(=O)[O-])C(C)=C4CCC(=O)[O-])C(C)=C3CCC(=O)[O-]
- H(+) (MNXM1; mnx:PROTON), H, charge 1, SMILES [H+]
- ADP (MNXM40333; chebi:456216), C10H12N5O10P2, charge -3, SMILES NC1=NC=NC2=C1N=CN2[C@@H]1O[C@H](COP(=O)([O-])OP(=O)([O-])[O-])[C@@H](O)[C@H]1O
- phosphate (MNXM9; chebi:43474), HO4P, charge -2, SMILES [H]OP(=O)([O-])[O-]
- ATP (MNXM3; chebi:30616), C10H12N5O13P3, charge -4, SMILES NC1=NC=NC2=C1N=CN2[C@@H]1O[C@H](COP(=O)([O-])OP(=O)([O-])OP(=O)([O-])[O-])[C@@H](O)[C@H]1O
- H2O (WATER; mnx:WATER), H2O, charge 0, SMILES [H]O[H]

The same reaction in each source database:
- BiGG: ADP C10H12N5O10P2 [cytosol] + H+ [cytosol] + Phosphate [cytosol] + Coproporphyrin I [extracellular] = ATP C10H12N5O13P3 [cytosol] + H2O H2O [cytosol] + Coproporphyrin I [cytosol]
- VMH: Water [cytosol] + ATP [cytosol] + Coproporphyrin I [cytosol] => h [cytosol] + ADP [cytosol] + hydrogenphosphate [cytosol] + Coproporphyrin I [extracellular]

Names: Transport by Atb Binding Cassette Transporter ABCc2 into Extracellular Space

Source identifiers: BiGG C05769te, VMH C05769te
MetaNetX MNXR154956
